Pathway figure: Wnt non-canonical PCP (Planar Cell Polarity) pathway
Paper: Profilin and Non-Canonical Wnt Signaling: Coordinating Cytoskeletal Dynamics from Development to Disease. Samira Alam, et al. J Dev Biol. 2025 Sep;13(3). PMC12452346, F3
Text mining of the figure suggests these Homo sapiens genes: RYK, PTK7, MUSK, ROR1, CELSR1, INVS, DAAM1, RAC1, RHOA
Text mining of the figure suggests these Mus musculus genes: pcp, Ryk, Ptk7, Musk, Ror1, Celsr1, Invs, Daam1, Rac1, Rhoa

Caption: The Wnt non-canonical PCP (Planar Cell Polarity) pathway. Wnt ligands bind to Frizzled/Celsr1/Vangl2 receptors and co-receptors (PTK7, Syndecan, RYK, MuSK, ROR1/2, or Glypican) at the cell membrane, activating Dishevelled (Dvl). Downstream signaling branches through Daam1 to three central cascades: Profilin/Dia1, RhoA/ROCK/MRLC, and Rac1/JNK pathways leading to CapZIP and c-Jun. These pathways regulate actin polymerization in the cytoplasm and gene expression in the nucleus, controlling cell polarity and morphogenetic movements
